MCO10 (SGD:S000028526)
Organism: Saccharomyces cerevisiae S288C
Type: Gene Ontology causal activity model

Annotated activities:
- MCO10 has no recorded molecular function [no data found: GO_REF:0000015]
Other statements:
- MCO10 (located in mitochondrion) [high throughput direct assay: PMID 24769239]